cysteate synthase
Rhea reaction RHEA:26486

Enzyme classification: EC 2.5.1.76, cysteate synthase
Equation: O-phospho-L-serine + sulfite + H(+) = L-cysteate + phosphate
Participants:
- O-phospho-L-serine [O-phosphonato-L-serine(2−)]: CHEBI:57524; formula C3H6NO6P, charge -2; SMILES [NH3+][C@@H](COP(=O)([O-])[O-])C(=O)[O-]
- sulfite: CHEBI:17359; formula O3S, charge -2; SMILES O=S([O-])[O-]
- H(+) [hydron]: CHEBI:15378; formula H, charge 1; SMILES [H+]
- L-cysteate [L-cysteate(1−)]: CHEBI:58090; formula C3H6NO5S, charge -1; SMILES [NH3+][C@@H](CS(=O)(=O)[O-])C(=O)[O-]
- phosphate [hydrogenphosphate]: CHEBI:43474; formula HO4P, charge -2; SMILES O=P([O-])([O-])O
Reaction SMILES (left to right): [NH3+][C@@H](COP(=O)([O-])[O-])C(=O)[O-].O=S([O-])[O-].[H+]>>[NH3+][C@@H](CS(=O)(=O)[O-])C(=O)[O-].O=P([O-])([O-])O
Status: approved, chemically balanced.
Gene Ontology function: GO:0044686 cysteate synthase activity

Enzymes curated in Swiss-Prot (13 proteins, 13 organisms):
- Capnocytophaga ochracea (strain ATCC 27872 / DSM 7271 / CCUG 9716 / JCM 12966 / NCTC 12371 / SS31 / VPI 2845) (Bacteroides ochraceus): capA, Cysteate synthase (C7M8J5; physiological direction left-to-right; experimental; PMID:35414181)
- Methanosarcina acetivorans (strain ATCC 35395 / DSM 2834 / JCM 12185 / C2A): MA_3297, Cysteate synthase (Q8TKU7; experimental; PMID:19761441)
- Methanocella arvoryzae (strain DSM 22066 / NBRC 105507 / MRE50): UNCMA_27800, Cysteate synthase (Q0W896; by sequence model)
- Methanocella paludicola (strain DSM 17711 / JCM 13418 / NBRC 101707 / SANAE): MCP_1992, Cysteate synthase (D1Z042; by sequence model)
- Methanococcoides burtonii (strain DSM 6242 / NBRC 107633 / OCM 468 / ACE-M): Mbur_1454, Cysteate synthase (Q12W15; by sequence model)
- Methanocorpusculum labreanum (strain ATCC 43576 / DSM 4855 / Z): Mlab_0503, Cysteate synthase (A2SQS1; by sequence model)
- Methanoculleus marisnigri (strain ATCC 35101 / DSM 1498 / JR1): Memar_0111, Cysteate synthase (A3CRP6; by sequence model)
- Methanoregula boonei (strain DSM 21154 / JCM 14090 / 6A8): Mboo_2116, Cysteate synthase (A7IA69; by sequence model)
- Methanosarcina barkeri (strain Fusaro / DSM 804): Mbar_A3541, Cysteate synthase (Q465N2; by sequence model)
- Methanosarcina mazei (strain ATCC BAA-159 / DSM 3647 / Goe1 / Go1 / JCM 11833 / OCM 88) (Methanosarcina frisia): MM_0133, Cysteate synthase (Q8Q0K3; by sequence model)
- Methanosphaerula palustris (strain ATCC BAA-1556 / DSM 19958 / E1-9c): Mpal_2734, Cysteate synthase (B8GFW4; by sequence model)
- Methanospirillum hungatei JF-1 (strain ATCC 27890 / DSM 864 / NBRC 100397 / JF-1): Mhun_2977, Cysteate synthase (Q2FSC3; by sequence model)
- Methanothrix thermoacetophila (strain DSM 6194 / JCM 14653 / NBRC 101360 / PT) (Methanosaeta thermophila): Mthe_0680, Cysteate synthase (A0B6Z6; by sequence model)

Literature: PMID:19761441, PMID:35476918
